Pathway figure: Severe facial clefting in Insig-deficient mouse embryos caused by sterol accumulation and reversed by lovastatin
Paper: Severe facial clefting in Insig-deficient mouse embryos caused by sterol accumulation and reversed by lovastatin. Luke J. Engelking, et al. J Clin Invest. 2006 Sep 1;116(9):2356-2365. PMC1555642, F1

Caption: For simplicity, the early steps from acetyl-CoA to HMG-CoA are not shown. The clinical features of the genetic diseases are reviewed in articles by Herman (), Moebius et al. (), and Porter (). CHILD syndrome, congenital hemidysplasia with ichthyosiform erythroderma and limb defects; CDPX2 syndrome, X-linked dominant chondrodysplasia punctata type 2.
